Organism: Homo sapiens

Components:
SCRIB (Protein scribble homolog, UniProt Q14160)
LLGL1 (Lethal(2) giant larvae protein homolog 1, UniProt Q15334)
DLG3 (MAGUK scaffold protein DLG3, UniProt Q92796)

Evidence: biological system reconstruction evidence based on inference from background scientific knowledge used in manual assertion (ECO:0005547)
References: PMID 32411799, PMID 23397623, PMID 32697665

Complex: Scribble cell polarity complex, DLG3-LLGL1-SCRIB variant
Complex Portal accession: CPX-6190
Also called: Scribble/Lgl/Dlg polarity protein complex

Evolutionarily conserved complex that acts as a key regulator of cell polarity and cell shape. It plays a major role in establishment, regulation, and maintenance of apicobasal polarity in epithelial cells. It localizes to the basolateral membrane in epithelial cells and is required for proper localization of the other PDZ protein complexes involved in apicobasal polarity: CRUMBS (CPX-6166, CPX-6167 and CPX-6180) and PAR.

Properties: In humans they exist five DLG (DLG1-5) and two LGL (LLGL1-2) genes.

Gene Ontology: establishment or maintenance of epithelial cell apical/basal polarity (GO:0045197); adherens junction (GO:0005912)